# [ribosomal protein S5]-alanine N-acetyltransferase
KEGG ortholog K03790
Symbol: rimJ
EC: 2.3.1.267

## Functional classification
  KEGG Orthology (KO) > Brite Hierarchies > Protein families: genetic information processing > Ribosome biogenesis
  Enzymes > 2. Transferases > 2.3  Acyltransferases > 2.3.1  Transferring groups other than aminoacyl groups > 2.3.1.267  [ribosomal protein uS5]-alanine N-acetyltransferase
  Ribosome biogenesis > Prokaryotic type > ribosomal protein modification factors

## Genes in model organisms
  Escherichia coli K-12 MG1655: rimJ
  Bacillus subtilis subsp. subtilis 168: yjcK
  Mycobacterium tuberculosis H37Rv: rimJ
  Pseudomonas aeruginosa PAO1: PA1472, rimJ

## Cross-references
  COG: COG1670
  GO: 0008999

## References
  Roy-Chaudhuri B et al. Suppression of a cold-sensitive mutation in ribosomal protein S5 reveals a role for RimJ in ribosome biogenesis. Mol Microbiol 68:1547-59 (2008) doi:10.1111/j.1365-2958.2008.06252.x
  Yoshikawa A et al. Cloning and nucleotide sequencing of the genes rimI and rimJ which encode enzymes acetylating ribosomal proteins S18 and S5 of Escherichia coli K12. Mol Gen Genet 209:481-8 (1987) PMID:2828880
